1-hexadecanoyl-2-(9Z-octadecenoyl)-sn-glycero-3-phosphocholine + cholesterol = cholesteryl (9Z-octadecenoate) + 1-hexadecanoyl-sn-glycero-3-phosphocholine
Rhea reaction RHEA:53456

Left side:
- 1-hexadecanoyl-2-(9Z-octadecenoyl)-sn-glycero-3-phosphocholine: CHEBI:73001; formula C42H82NO8P, charge 0; SMILES CCCCCCCC/C=C\CCCCCCCC(=O)O[C@H](COC(=O)CCCCCCCCCCCCCCC)COP(=O)([O-])OCC[N+](C)(C)C
- cholesterol: CHEBI:16113; formula C27H46O, charge 0; SMILES CC(C)CCC[C@@H](C)[C@H]1CC[C@H]2[C@@H]3CC=C4C[C@@H](O)CC[C@]4(C)[C@H]3CC[C@]12C
Right side:
- cholesteryl (9Z-octadecenoate) [cholesteryl oleate]: CHEBI:46898; formula C45H78O2, charge 0; SMILES CCCCCCCC/C=C\CCCCCCCC(=O)O[C@H]1CC[C@@]2(C)C(=CC[C@H]3[C@@H]4CC[C@H]([C@H](C)CCCC(C)C)[C@@]4(C)CC[C@@H]32)C1
- 1-hexadecanoyl-sn-glycero-3-phosphocholine: CHEBI:72998; formula C24H50NO7P, charge 0; SMILES CCCCCCCCCCCCCCCC(=O)OC[C@@H](O)COP(=O)([O-])OCC[N+](C)(C)C
Reaction SMILES (left to right): CCCCCCCC/C=C\CCCCCCCC(=O)O[C@H](COC(=O)CCCCCCCCCCCCCCC)COP(=O)([O-])OCC[N+](C)(C)C.[H][C@@]12C/C=C3/C[C@@H](O)CC[C@]3(C)[C@@]1([H])CC[C@@]1(C)[C@@]2([H])CC[C@]1([H])[C@H](C)CCCC(C)C>>[H][C@@]12C/C=C3/C[C@@H](OC(=O)CCCCCCC/C=C\CCCCCCCC)CC[C@]3(C)[C@@]1([H])CC[C@@]1(C)[C@@]2([H])CC[C@]1([H])[C@H](C)CCCC(C)C.CCCCCCCCCCCCCCCC(=O)OC[C@@H](O)COP(=O)([O-])OCC[N+](C)(C)C
Status: approved, chemically balanced.
Gene Ontology function: GO:0004607 phosphatidylcholine-sterol O-acyltransferase activity
Specific form of: a 1-hexadecanoyl-2-acyl-sn-glycero-3-phosphocholine + cholesterol = a cholesterol ester + 1-hexadecanoyl-sn-glycero-3-phosphocholine (RHEA:53452)

Enzymes curated in Swiss-Prot (5 proteins, 5 organisms):
- Homo sapiens (Human): LCAT, Phosphatidylcholine-sterol acyltransferase (P04180; physiological direction left-to-right; experimental; PMID:14636062)
- Rattus norvegicus (Rat): Lcat, Phosphatidylcholine-sterol acyltransferase (P18424; physiological direction left-to-right; experimental; PMID:14636062)
- Mus musculus (Mouse): Lcat, Phosphatidylcholine-sterol acyltransferase (P16301; physiological direction left-to-right; by similarity)
- Oryctolagus cuniculus (Rabbit): LCAT, Phosphatidylcholine-sterol acyltransferase (P53761; physiological direction left-to-right; by similarity)
- Sus scrofa (Pig): LCAT, Phosphatidylcholine-sterol acyltransferase (P30930; physiological direction left-to-right; by similarity)

Literature: PMID:14636062
